MNXR151522: beta-lactamase

Reaction: penicillin G + H2O = Substituted beta-amino acid
Not balanced or not checked.
Compounds:
- penicillin G (MNXM1812; chebi:51354), C16H17N2O4S, charge -1, SMILES CC1(C)S[C@@H]2[C@H](NC(=O)CC3=CC=CC=C3)C(=O)N2[C@H]1C(=O)[O-]
- H2O (WATER; mnx:WATER), H2O, charge 0, SMILES [H]O[H]
- Substituted beta-amino acid (MNXM740674; sabiorkM:6865)
EC numbers: 3.5.2.6 (beta-lactamase)

The same reaction in each source database:
- SABIO-RK 4016: H2O + Penicillin G = Substituted beta-amino acid
